D-glycero-D-manno-heptose 7-phosphate biosynthesis in Aliarcobacter butzleri (strain RM4018) (Arcobacter butzleri)

Class: Carbohydrate biosynthesis

Sub-pathway: D-glycero-alpha-D-manno-heptose 7-phosphate and D-glycero-beta-D-manno-heptose 7-phosphate from sedoheptulose 7-phosphate
Step 1 of 1: Phosphoheptose isomerase, gene gmhA (Abu_1798), UniProt A8EVR5, EC 5.3.1.28
  2 D-sedoheptulose 7-phosphate = D-glycero-alpha-D-manno-heptose 7-phosphate + D-glycero-beta-D-manno-heptose 7-phosphate [RHEA:27489]
  Cofactors: Zn(2+)
  Location: Cytoplasm
  Function: Catalyzes the isomerization of sedoheptulose 7-phosphate in D-glycero-D-manno-heptose 7-phosphate.
  Evidence for the pathway: by sequence model
